Pathway figure: Evolving Role of Radiotherapy for Pediatric Cancers With Advancements in Molecular Tumor Characterization and Targeted Therapies
Paper: The Evolving Role of Radiotherapy for Pediatric Cancers With Advancements in Molecular Tumor Characterization and Targeted Therapies. Colette J. Shen, et al. Front Oncol. 2021;11:679701. PMC8481883, F1

Caption: Schematic of MAPK signaling pathway and potential targets and therapeutics for pediatric LGG. FGFR, fibroblast growth factor receptor; LGG, low-grade glioma; MAPK, mitogen-activated protein kinase; RTK, receptor tyrosine kinase; TRK, tropomyosin receptor kinase.
